Research progress on the therapeutic effects of effective components of traditional Chinese medicine in the treatment of gastric cancer precursors through modulation of multiple signaling pathways
Research progress on the therapeutic effects of effective components of traditional Chinese medicine in the treatment of gastric cancer precursors through modulation of multiple signaling pathways. Lichao Han, et al. Front Oncol. 2025;15(NA). PMC12127168, F5

The interaction of key factors upstream and downstream in the Shh signaling pathway

Possible Homo sapiens genes, matched automatically to the figure's text: SMO, SHH, PTCH1, SUFU, HHIP
